Receptor: HTR2C
Organism: Homo sapiens
Protein name: 5-hydroxytryptamine receptor 2C

Ligands in cell-cell communication lists:
1. LIN7C (Protein lin-7 homolog C): listed by Baccin 2019 (via LIANA), CellTalkDB, Cellinker (via LIANA), EMBRACE (via LIANA), LIANA consensus, LRdb, NicheNet v2, OmniPath ligrecextra, Ramilowski 2015, connectomeDB2020, iTALK; secreted ligand; literature supported; PMID 26198319, 32196115, 12006486, 28298427
2. TPH1 (Tryptophan 5-hydroxylase 1): listed by CellTalkDB, HPMR (via LIANA), LIANA consensus, LRdb, NicheNet v1, NicheNet v2, OmniPath ligrecextra, iTALK; stimulation; PMID 32196115, 10953292
3. CALM1 (Calmodulin-1): listed by CellTalkDB, LIANA consensus, LRdb, NicheNet v1, OmniPath ligrecextra, iTALK; predicted; PMID 18768750
4. DDC (Aromatic-L-amino-acid decarboxylase): listed by OmniPath ligrecextra, Pavlicev 2017
5. Serotonin: listed by MEBOCOST, MetaLinksDB; metabolite receptor; metabolite activation; metabolite binding; score 998; PMID 27681143
6. (-)-Morphine: listed by MetaLinksDB; metabolite binding; score 482
7. 2-Arachidonyl Glycerol ether: listed by MetaLinksDB; metabolite binding; score 205
8. 5-HT (made or released through TPH1+SLC18A1): listed by CellPhoneDB v5; Signaling by Serotonin; ligand-receptor
9. 5-HT (made or released through TPH1+SLC18A2): listed by CellPhoneDB v5; Signaling by Serotonin; ligand-receptor
10. 5-HT (made or released through TPH1+SLC6A4): listed by CellPhoneDB v5; Signaling by Serotonin; ligand-receptor
11. 5-HT (made or released through TPH2+SLC18A1): listed by CellPhoneDB v5; Signaling by Serotonin; ligand-receptor
12. 5-HT (made or released through TPH2+SLC18A2): listed by CellPhoneDB v5; Signaling by Serotonin; ligand-receptor
13. 5-HT (made or released through TPH2+SLC6A4): listed by CellPhoneDB v5; Signaling by Serotonin; ligand-receptor
14. 5-HT-DOPA (made or released through DDC): listed by CellChatDB v2; SerotoninDopamin signalling; non-protein signaling
15. 5HT (made or released through TPH1+TPH2+DDC+SLC18A1+SLC18A2): listed by NeuronChatDB; Neurotransmitter
16. AGT (Angiotensinogen): listed by NicheNet v1; predicted
17. ANXA1 (Annexin A1): listed by NicheNet v1; predicted
18. APP (Amyloid-beta precursor protein): listed by NicheNet v1; predicted
19. AVP (Vasopressin-neurophysin 2-copeptin): listed by NicheNet v1; predicted
20. Acetaldehyde: listed by MetaLinksDB; metabolite binding; score 322
21. Acetylcholine: listed by MetaLinksDB; metabolite activation; score 933
22. Adenosine: listed by MetaLinksDB; metabolite binding; score 444
23. Alfentanil: listed by MetaLinksDB; metabolite binding; score 273
24. Amitriptyline: listed by MetaLinksDB; metabolite binding; score 975
25. Amoxapine: listed by MetaLinksDB; metabolite binding; score 978; metabolite inhibition
26. Amphetamine: listed by MetaLinksDB; metabolite binding; score 500
27. Anandamide: listed by MetaLinksDB; metabolite binding; score 300
28. CCK (Cholecystokinin): listed by NicheNet v1; predicted
29. Carvedilol: listed by MetaLinksDB; metabolite binding; score 609
30. Chlorpromazine: listed by MetaLinksDB; metabolite binding; score 974
31. Ciprofloxacin: listed by MetaLinksDB; metabolite binding; score 282
32. Clenbuterol: listed by MetaLinksDB; metabolite binding; score 276
33. Cyclohexylamine: listed by MetaLinksDB; metabolite binding; score 307
34. D-Mannose: listed by MetaLinksDB; metabolite binding; score 322
35. Deoxycorticosterone: listed by MetaLinksDB; metabolite binding; score 933
36. Desipramine: listed by MetaLinksDB; metabolite binding; score 937
37. Dobutamine: listed by MetaLinksDB; metabolite binding; score 373
38. Dopamine: listed by MetaLinksDB; metabolite activation; metabolite binding; score 765; score 766
39. Doxepin: listed by MetaLinksDB; metabolite binding; score 800; metabolite inhibition
40. EDN1 (Endothelin-1): listed by NicheNet v1; predicted
41. EDN2 (Endothelin-2): listed by NicheNet v1; predicted
42. EDN3 (Endothelin-3): listed by NicheNet v1; predicted
43. Epinine: listed by MetaLinksDB; metabolite binding; score 411
44. F2 (Prothrombin): listed by NicheNet v1; predicted
45. GAST (Gastrin): listed by NicheNet v1; predicted
46. GCG (Pro-glucagon): listed by NicheNet v1; predicted
47. GHRL (Appetite-regulating hormone): listed by NicheNet v1; predicted
48. GNRH1 (Progonadoliberin-1): listed by NicheNet v1; predicted
49. GRP (Gastrin-releasing peptide): listed by NicheNet v1; predicted
50. Glycine: listed by MetaLinksDB; metabolite binding; score 342
51. Guanosine diphosphate: listed by MetaLinksDB; metabolite binding; score 900
52. HCRT (Hypocretin neuropeptide precursor): listed by NicheNet v1; predicted
53. Histamine: listed by MetaLinksDB; metabolite binding; score 947; metabolite activation
54. Hydrogen: listed by MetaLinksDB; metabolite binding; score 932
55. KISS1 (Metastasis-suppressor KiSS-1): listed by NicheNet v1; predicted
56. KNG1 (Kininogen-1): listed by NicheNet v1; predicted
57. Maprotiline: listed by MetaLinksDB; metabolite binding; score 942
58. NMB (Neuromedin-B): listed by NicheNet v1; predicted
59. NMS (Neuromedin-S): listed by NicheNet v1; predicted
60. NMU (Neuromedin-U): listed by NicheNet v1; predicted
61. NPFF (Pro-FMRFamide-related neuropeptide FF): listed by NicheNet v1; predicted
62. NPS (Neuropeptide S): listed by NicheNet v1; predicted
63. NTS (Neurotensin/neuromedin N): listed by NicheNet v1; predicted
64. Norepinephrine: listed by MetaLinksDB; metabolite binding; score 958
65. Nortriptyline: listed by MetaLinksDB; metabolite binding; score 972; metabolite inhibition
66. OXT (Oxytocin-neurophysin 1 proprotein): listed by NicheNet v1; predicted
67. Orphenadrine: listed by MetaLinksDB; metabolite binding; score 343
68. Oxymetazoline: listed by MetaLinksDB; metabolite binding; score 929
69. PA(16:0/16:0): listed by MetaLinksDB; metabolite binding; score 322
70. PE(16:0/16:0): listed by MetaLinksDB; metabolite binding; score 322
71. PMCH (Pro-MCH): listed by NicheNet v1; predicted
72. PROK1 (Prokineticin-1): listed by NicheNet v1; predicted
73. PROK2 (Prokineticin-2): listed by NicheNet v1; predicted
74. Palmitic acid: listed by MetaLinksDB; metabolite binding; score 980; metabolite activation
75. Polyoxyethylene 40 monostearate: listed by MetaLinksDB; metabolite binding; score 287
76. Prazosin: listed by MetaLinksDB; metabolite binding; score 487
77. Prostaglandin E1: listed by MetaLinksDB; metabolite binding; score 271
78. Prostaglandin E2: listed by MetaLinksDB; metabolite binding; score 928
79. QRFP (Orexigenic neuropeptide QRFP): listed by NicheNet v1; predicted
80. Retinal: listed by MetaLinksDB; metabolite binding; score 322
81. SAA1 (Serum amyloid A-1 protein): listed by NicheNet v1; predicted
82. SLC18A1+TPH1: listed by OmniPath ligrecextra; PMID 23328530
83. SLC18A1+TPH2: listed by OmniPath ligrecextra; PMID 23328530
84. SLC18A2+TPH1: listed by OmniPath ligrecextra; PMID 23328530
85. SLC18A2+TPH2: listed by OmniPath ligrecextra; PMID 23328530
86. SLC6A4+TPH1: listed by OmniPath ligrecextra; PMID 23328530
87. SLC6A4+TPH2: listed by OmniPath ligrecextra; PMID 23328530
88. SerotoninDopamin (made or released through DDC): listed by CellPhoneDB v5; Signaling by Serotonin/Dopamine; ligand-receptor
89. TAC1 (Protachykinin-1): listed by NicheNet v1; predicted
90. TAC3 (Tachykinin-3): listed by NicheNet v1; predicted
91. TPH1+SLC18A1: listed by CellChatDB v2; 5-HT signalling; non-protein signaling; PMID 23328530
92. TPH1+SLC18A2: listed by CellChatDB v2; 5-HT signalling; non-protein signaling; PMID 23328530
93. TPH1+SLC6A4: listed by CellChatDB v2; 5-HT signalling; non-protein signaling; PMID 23328530
94. TPH2+SLC18A1: listed by CellChatDB v2; 5-HT signalling; non-protein signaling; PMID 23328530
95. TPH2+SLC18A2: listed by CellChatDB v2; 5-HT signalling; non-protein signaling; PMID 23328530
96. TPH2+SLC6A4: listed by CellChatDB v2; 5-HT signalling; non-protein signaling; PMID 23328530
97. TRH (Pro-thyrotropin-releasing hormone): listed by NicheNet v1; predicted
98. Tamsulosin: listed by MetaLinksDB; metabolite binding; score 325
99. Thioproperazine: listed by MetaLinksDB; metabolite binding; score 275
100. Thromboxane A2: listed by MetaLinksDB; metabolite inhibition; score 921
101. Thymidine: listed by MetaLinksDB; metabolite binding; score 205
102. Trazodone: listed by MetaLinksDB; metabolite binding; score 965; metabolite activation
103. Trehalose: listed by MetaLinksDB; metabolite binding; score 322
104. UTS2 (Urotensin-2): listed by NicheNet v1; predicted
105. UTS2B (Urotensin-2B): listed by NicheNet v1; predicted
106. Uridine 5'-diphosphate: listed by MetaLinksDB; metabolite binding; score 917
107. Valsartan: listed by MetaLinksDB; metabolite binding; score 417; metabolite activation
108. XCL1 (Lymphotactin): listed by NicheNet v1; predicted
109. XCL2 (Cytokine SCM-1 beta): listed by NicheNet v1; predicted
110. beta-Ionone: listed by MetaLinksDB; metabolite binding; score 322